Cyclomorusin
KEGG compound C17867

Properties
  Formula: C25H22O6
  Exact mass: 418.1416
  Mol weight: 418.44

Cross-references
  CAS: 62596-34-3
  PubChem: 163311868
  KNApSAcK: C00004029
